Muscarinic acetylcholine receptor M3
Homo sapiens, CORUM

M1, M2, and M3 muscarinic acetylcholine receptors (mAChR) can form constitutive homo- and heterodimers in living HEK293 cells expressing physiological levels of these receptors. Short term agonist treatment did not modify the oligomeric status of homo- and heterodimers (PMID: 16368694). Most of the cholinergic components which are expressed in neurons (e.g. acetylcholine, choline acetyltransferase, high affinity choline transporter, muscarinic and nicotinic acetylcholine receptors and acetylcholinesterase) are also present in lymphocytic cells, thus constituting an independent cholinergic system that can be regulated in an autocrine fashion. Both T- and B-cells naturally express high levels of M3, M4, and M5 muscarinic acetylcholine receptors. Stimulation of T and B cells with muscarinic receptor agonists elicits intracellular calcium signaling, up-regulates of c-Fos expression, and increases nitric oxide synthesis and cytokine production (PMID: 20398705).

Synonyms: CHRM3 homodimer
Functions: G protein-coupled receptor signaling pathway; G protein-coupled acetylcholine receptor signaling pathway; regulation of blood pressure; calcium-mediated signaling
Disease: CHRM3 was upregulated in clinical prostate cancer tissues compared with adjacent non-cancer tissues (PMID: 26071486).
Drugs: Methanthelinium binds competitively and non-selectively to all five human muscarinic acetylcholine receptor subtypes with nanomolar affinity and is able to functionally inhibit ACh responses in a competitive fashion, with a slight subtype preference for M1 and M4 (PMID: 29938305). Glycopyrrolate (glycopyrronium bromide), a quaternary ammonium compound, is a muscarinic receptor antagonist which has been used in pre-anaesthetic medication to reduce gastric acid and salivary secretions or to reverse neuromuscular blockade. Glycopyrrolate has been used as a bronchodilator in patients with asthma and COPD (PMID: 10385241). Revefenacin is a potent and selective antagonist with similar affinity for the different subtypes of muscarinic receptors (M1-M5). Revefenacin treatment delivered via nebulization led to improvements in lung function in patients with COPD (PMID: 33821890). Fesoterodine is a muscarinic receptor antagonist with high and nearly equal affinity for both the M2 and M3 muscarinic receptors, poor penetration of the blood-brain barrier, lack of hepatic first-pass activation -fesoterodine being rapidly and extensively converted to its active metabolite, 5-hydroxymethyl tolterodine, by ubiquitous esterases-, and its extended-release formulation. Fesoterodine's pharmacological profile is optimal for the treatment of overactive bladder (PMID: 29803689). Trospium is an oral pan-muscarinic receptor antagonist that is approved for the treatment of overactive bladder. Its highly polar tertiary amine structure prevents it from reaching detectable levels in the cerebrospinal fluid and should obviate adverse central nervous system effects (PMID: 33626254). Tolterodine and solifenacin are antimuscarinic agents developed for the treatment of overactive bladder (OAB) (PMID: 20970066). Atropine, propantheline, and oxyphencyclimine are anticholinergic agents. The acid secretion of the nervous phase of gastric secretion was inhibited by the anticholinergic drugs. They influenced gastric secretion to a greater extent than saliva flow. Both propantheline and oxyphencyclimine have a selective action on the stomach superior to atropine (PMID: 14486841). Solanaceaeous plants such as Atropa, Datura, Duboisia, Hyoscyamus and Scopolia exclusively produce the tropane alkaloids hyoscyamine and scopolamine and are widely used as anticholinergic drugs, which act on the parasympathetic nervous system (PMID: 22305072). Bethanechol is a direct-acting muscarinic receptor agonist. Oral bethanechol significantly improves contraction pressures and bolus transit in the smooth muscle portion of the esophagus in patients with severe ineffective esophageal motility (IEM) (PMID: 17413603). Anisotropine methyl bromide (octatropine methylbromide), an anticholinergic drug, suppresses gastric acid secretion through the night without significant side effects (PMID: 353090). Cevimeline is a potent direct-acting muscarinic receptor agonist. The major mechanism of action of this muscarinic agonist is increased secretion of exocrine glands, such as salivary and sweat glands and increased tone of the smooth muscle in the gastrointestinal and urinary tract (PMID: 34445613). Clidinium bromide (N-methyl-quinuclidinyl-benzylate) is a rarely used antimuscarinic drug that is marketed in combination with chlordiazepoxide as an antispasmodic for use in irritable bowel syndrome (PMID: 19465630). The orthosteric antagonist N-methylscopolamine (NMS) binds to the binding pocket of the muscarinic acetylcholine receptor formed by transmembrane alpha-helices (PMID: 28091608). Oxybutynin, tolterodine, darifenacin, solifenacin and trospium are the five major antimuscarinics approved for the treatment of overactive bladder (OAB) (PMID: 16465186). The M3 muscarinic acetylcholine receptor (M3R), a member of the G-protein coupled receptor superfamily, encoded by the CHRM3 gene, in cardiac function and the regulation of blood pressure (PMID: 38010846). Overexpression of CHRM3 or activation of CHRM3 by carbachol promoted cell proliferation, migration, and castration resistance in prostate cancer. On the contrary, blockading CHRM3 by shRNA or treatment with darifenacin inhibited prostate cancer growth and castration resistance both in vitro and in vivo (PMID: 26071486). Mydriatic medications dilate the pupil to allow examination of the retina. Mydriasis is typically accomplished using a combination of topical phenylephrine, a potent alpha-receptor agonist, and cyclopentolate, an anticholinergic (PMID: 36868806). Although ipratropium is a non-selective anti-muscarinic agent, its effect in the lungs is mediated largely through the M3 receptor, which upon activation causes smooth muscle contraction (PMID: 28461224). Methacholine is a non-selective muscarinic receptor agonist causing bronchoconstriction (PMID: 27401374). Pilocarpine is a prototypical drug used to treat glaucoma and dry mouth and is classified as either a full or partial muscarinic agonist. Pilocarpine can act as either an agonist or antagonist of M3 muscarinic acetylcholine receptor, depending on the cell type, expression level, and signaling pathway downstream of this receptor (PMID: 28893976). Tiotropium bromide is an anticholinergic bronchodilator that is inhaled once daily by patients with COPD and its effect is mediated through a prolonged M3 muscarinic receptor antagonism (PMID: 17127817). Aclidinium bromide, a muscarinic acetylcholine M3 receptor antagonist, has anti-tumoral properties in several tumors, namely gastric cancer and glioma. Aclidinium bromide might inhibit osteosarcoma cell growth by regulating the PI3K/AKT signaling pathway, which suggests aclidinium bromide is a potential chemotherapeutic agent for osteosarcoma (PMID: 30657552). Activation of muscarinic subtype 3 (M3) muscarinic cholinergic receptors (mAChRs) increases airway tone, whereas its blockade improves lung function and quality of life in patients with pulmonary diseases. Umeclidinium is a long-acting, inhaled antagonist of the muscarinic cholinergic receptors for treatment of pulmonary diseases (PMID: 23435542). Imidafenacin is one of the long-acting muscarinic receptor antagonists (LAMAs) with high affinity for the M3 and M1 muscarinic receptor subtypes and low affinity for the M2 subtype. The M3 subtype is expressed on airway smooth muscle and mediates bronchoconstriction. Imidafenacin, improves pulmonary function In patients with chronic obstructive pulmonary disease (PMID: 31571853). Sofpironium bromide is a topical anticholinergic agent for the treatment of hyperhidrosis. The drug is designed to reduce sweating by inhibiting M3 muscarinic receptors in eccrine glands at the application site (PMID: 33236266).
Cell line: HEK293 cells
Purification: bioluminescence resonance energy transfer
Reference: PMID 16368694

Subunits (1):
- CHRM3 (cholinergic receptor muscarinic 3): Muscarinic acetylcholine receptor M3; 2 copies
